Pathway figure: Interaction network formed by the encoded proteins of genes showing P values of potential relevance in our study (P < 1 × 10−4), according to the presence/absence of carotid plaques
Paper: Identification of a 3′‐Untranslated Genetic Variant of RARB Associated With Carotid Intima‐Media Thickness in Rheumatoid Arthritis: A Genome‐Wide Association Study. Raquel López‐Mejías, et al. Arthritis Rheumatol. 2019 Mar;71(3):351-360. PMC6590191, F3
Text mining of the figure suggests these Homo sapiens genes: CCDC124, AGBL1, TMEM132D, NXPH1, ARL5B, ECE1, SH3YL1, PRICKLE2, CCDC148, SPOCK1, KIF17, GPR158, RPS6KA2, KIFC3, ADAM29, SYNPR, AIG1, FAM135B, TULP1, OVOL2, SNX5, DSCAM, TECTA, PRKCA, SAMD8, COL25A1, ACP1, EPHB1, PLA2G6, NOD1, ABCC4, MAK, COL5A1, TRAM2, FMN2, ADAM2, IQSEC1, ADAMTS3, GPR132, CATSPERD, TEAD3, BSG, TMEM14B, NSUN6, BAIAP2L2, LLGL2

Caption: Interaction network formed by the encoded proteins of genes showing P values of potential relevance in our study (P < 1 × 10−4), according to the presence/absence of carotid plaques. The width of the gray lines indicates the reliability of each interaction. Proteins of the collagen biosynthetic process pathway (GO number 0032964) are highlighted in red.
